Pathway figure: PKCBII–ACSL4 pathway mediating ferroptosis execution and anti‐tumor immunity
Paper: PKCβII–ACSL4 pathway mediating ferroptosis execution and anti‐tumor immunity. Guang Lei, et al. Cancer Commun (Lond). 2022 Jul;42(7):583-586. PMC9257991, F1

Caption: PKCβII‐ACSL4‐mediated positive feedback loop for sensing and amplifying lipid peroxidation and its relevance to ferroptosis execution and anti‐cancer immunity. PKCβII senses lipid peroxidation. Even a moderate accumulation of lipid peroxides can induce the activation of PKCβII (by promoting its phosphorylation and membrane localization). Subsequently, PKCβII activates ACSL4 by phosphorylating the Thr328 site of ACSL4, promoting PUFA‐CoA formation and therefore amplifying the accumulation of lipid peroxides to a lethal level, ultimately triggering ferroptosis. Interferon gamma (IFNγ) secreted by CD8+ T cells stimulates ACSL4 expression and increases ACSL4‐mediated biosynthesis of PUFA‐CoA, thereby promoting tumoral ferroptosis. Accordingly, a promising strategy to induce tumoral ferroptosis in cancer therapy is to combine immune checkpoint inhibitors (ICIs) with PUFA (such as AA) supplementation or drugs that activate the PKCβII‐ACSL4 pathway
